ER signaling pathway and its key functions
Sex Disparity in Cancer: Role of Autophagy and Estrogen Receptors. Rosa Vona, et al. Cells. 2025 Feb;14(4). PMC11854201, F3

Schematic representation of the ER signaling pathway and its key functions. Estrogen (E) can bind to the estrogen receptor (ERα, ERβ and GPER) to affect the expression and activity of several signaling pathways. Genomic pathway: (I) The E2/ER complex can bind to estrogen response elements (EREs) within the target gene promoter or regulate gene transcription by interacting with other transcription factors (TFs), such as AP-1 and Sp1. (II) The E2/ER complex also activates signaling pathways that phosphorylate (green dot) ERs or other associated transcription factors (e.g., ERK and NFkB) and modulate gene expression. (III) E2-induced cellular and mitochondrial ER/GPER genomic and non-genomic effects regulate mitochondrial respiration, ATP production and ROS formation

Automatic matches of the figure's words to Homo sapiens gene names (unchecked): TF, GPER1, KRAS, HRAS, NRAS, ZHX2, ARAF, BRAF, RAF1, CHUK, IKBKB, IKBKG, IKBKE, TBK1, AKT1, AKT2, AKT3, MAP2K7, MAP2K1, MAP2K2, NFKB1, RELA, RELB, REL, NFKB2, MAPK1, MAPK3, MAPK11, MAPK12, MAPK13, MAPK14, MAPK8, MAPK9, MAPK10, EPHB2, BCL2
